# PECAM1
Organism: Homo sapiens
Identifier: P16284
Protein name: Platelet endothelial cell adhesion molecule

Regulation collected from pathway and interaction resources:
- FER (Tyrosine-protein kinase Fer) activates PECAM1 [SIGNOR, Sparser, dbPTM, iPTMnet, phosphoELM; PMID 16731527, 9624175, 12972546, 33117780, 15592455, 18083107, 18088087, 19342684, 19690332, 9298995]
- FYN (Tyrosine-protein kinase Fyn) acts on PECAM1 [HPRD, PhosphoPoint, PhosphoSite, Reactome, SPIKE, iPTMnet; PMID 10858437, 11927609, 12535670, 15201144, 18182571, 28974577, 9312087, 16713569]
- PECAM1 (Platelet endothelial cell adhesion molecule) acts on PECAM1 [Baccin2019, CellChatDB, Cellinker, HINT, HPRD; PMID 16357318, 32589946, 10425179, 26702061, 27958302, 10350061]
- SRC (Proto-oncogene tyrosine-protein kinase Src) activates PECAM1 [BioGRID, HINT, HPRD, PhosphoPoint, REACH, Reactome, Wang; PMID 10858437, 12775720, 10801826, 9162084, 22806890]
- CD38 (ADP-ribosyl cyclase/cyclic ADP-ribose hydrolase 1) acts on PECAM1 [Baccin2019, CellPhoneDB, HPRD, connectomeDB2020; PMID 23308177, 9551996, 26407101]
- FES (Tyrosine-protein kinase Fes/Fps) activates PECAM1 [SIGNOR, iPTMnet, phosphoELM; PMID 16731527, 9624175, 12972546]
- LCK (Tyrosine-protein kinase Lck) activates PECAM1 [HPRD, PhosphoPoint, PhosphoSite, Reactome, SIGNOR, iPTMnet, phosphoELM; PMID 9624175, 12207897, 26956486]
- HCK (Tyrosine-protein kinase HCK) acts on PECAM1 [HPRD, NetworKIN, PhosphoPoint; PMID 10858437, 17570479]
- LYN (Tyrosine-protein kinase Lyn) acts on PECAM1 [HPRD, NetworKIN, PhosphoPoint, Reactome; PMID 10858437, 17570479]
- PTPN6 (Tyrosine-protein phosphatase non-receptor type 6) acts on PECAM1 [HINT, HPRD, HPRD-phos, Lit-BM-17; PMID 10350061, 9774457]
- CD177 (CD177 antigen) acts on PECAM1 [CellPhoneDB, LRdb, connectomeDB2020; PMID 17580308]
- CSK (Tyrosine-protein kinase CSK) activates PECAM1 [HPRD, PhosphoPoint, SIGNOR, iPTMnet; PMID 9624175]
- EFNB2 (Ephrin-B2) acts on PECAM1 [CellTalkDB, Cellinker, EMBRACE, Fantom5, HPRD, Ramilowski2015, connectomeDB2020, iTALK; PMID 16357318]
- FOXM1 (Forkhead box protein M1) acts on PECAM1 [SPIKE; PMID 15817462]
- H3BM21+ITGAV complex acts on PECAM1 [Baccin2019; PMID 7542249]
- ITGAV+ITGB3 complex acts on PECAM1 [Baccin2019; PMID 7542249]
- MMP2 (72 kDa type IV collagenase) acts on PECAM1 [CellTalkDB; PMID 30793207]
- PRKCE (Protein kinase C epsilon type) acts on PECAM1 [HPRD, PhosphoPoint; PMID 10801826]
- YES1 (Tyrosine-protein kinase Yes) acts on PECAM1 [HPRD, PhosphoPoint, Reactome; PMID 10858437]
- Signalling regulators without a cited paper, each activates PECAM1: ATP5PF, KDR [Wang]; SIRPB1 [KEGG]
- GATA1 (Erythroid transcription factor) induces transcription of PECAM1 [ExTRI, NTNU.Curated; PMID 8955189, 9028949]
- AR (Androgen receptor) regulates transcription of PECAM1 [HTRIdb; PMID 20610535]
- EGR1 (Early growth response protein 1) induces transcription of PECAM1 [ExTRI, NTNU.Curated, RegNetwork, TRED, DoRothEA confidence D; PMID 8955189]
- ETS1 (Protein C-ets-1) induces transcription of PECAM1 [ARACNe-GTEx, NTNU.Curated, RegNetwork, TRED, DoRothEA confidence D; PMID 8955189]
- GATA2 (Endothelial transcription factor GATA-2) induces transcription of PECAM1 [DoRothEA-A, ENCODE-proximal, ExTRI, HTRI, HTRIdb, NTNU.Curated, TRRUST, DoRothEA confidence A; PMID 9028949]
- IKZF1 (DNA-binding protein Ikaros) induces transcription of PECAM1 [ExTRI, NTNU.Curated; PMID 8955189]
- POU2F1 (POU domain, class 2, transcription factor 1) induces transcription of PECAM1 [NTNU.Curated; PMID 12144930]
- SP1 (Transcription factor Sp1) induces transcription of PECAM1 [NTNU.Curated; PMID 8955189]
- TFAP2A (Transcription factor AP-2-alpha) induces transcription of PECAM1 [ExTRI, NTNU.Curated, RegNetwork, TRED, DoRothEA confidence D; PMID 8955189]
- YY1 (Transcriptional repressor protein YY1) induces transcription of PECAM1 [ExTRI, NTNU.Curated; PMID 8955189]
- Transcription factors without a cited paper, each regulates transcription of PECAM1: FOXM1 [TFe, DoRothEA confidence A]
- Dephosphorylation at Tyr663 by PTPN6 [HPRD; PMID 9774457]
- Dephosphorylation at Tyr690 by PTPN6 [HPRD; PMID 9774457]
- Phosphorylation at Tyr690 by FER [SIGNOR, dbPTM; PMID 12972546, 19342684]; FES [SIGNOR; PMID 12972546]; FYN [PhosphoSite]
- Dephosphorylation at Tyr713 by PTPN6 [HPRD; PMID 9774457]
- Phosphorylation at Tyr713 by FER [SIGNOR, Sparser, dbPTM; PMID 12972546, 33117780, 15592455, 18083107, 18088087, 19342684, 19690332, 9298995]; LCK [PhosphoSite, Reactome, SIGNOR; PMID 9624175]; CSK [SIGNOR; PMID 9624175]; FES [SIGNOR; PMID 12972546]; FYN [PhosphoSite, Reactome]
- Binding partners, no direction known: CTNNB1 [HPRD, KEGG, Lit-BM-17, Wang; PMID 10801826, 25241761]; INPP5D [HPRD, Lit-BM-17; PMID 10350061]; JUP [HPRD, IntAct; PMID 10801826]; PLCG1 [HPRD, Lit-BM-17; PMID 10350061]; PRPF40A [HPRD, SPIKE; PMID 15231748, 16713569]; PTPN11 [HINT, HPRD, IntAct, Lit-BM-17; PMID 10350061, 10704309, 9054388, 9312087, 9774457, 10801826]; XRCC6 [HPRD, SPIKE; PMID 16169070]

Intercellular roles and location: adhesion, cell adhesion, cell surface, cell surface ligand, extracellular, intracellular, ligand, plasma membrane, plasma membrane transmembrane, receptor, transmembrane, transmembrane predicted
NetPath pathways: T Cell Receptor (TCR)